Type: synthetic organic

Targets:
- CysLT1 receptor [CYSLTR1] (antagonist; pIC50 8.3; human; against 33nM LTD4 Ca2+ mobilization assay in HEK-293; PMID 10462554)
- CysLT1 receptor [CYSLTR1] (antagonist; pIC50 7.5; human; against [3H]LTD4 in HEK-293; PMID 10462554)
- CysLT1 receptor [CYSLTR1] (antagonist; pKi 7.1; human; PMID 9547367)
- CysLT2 receptor [CYSLTR2] (antagonist; pA2 6.2; human; PMID 25839425)

Ligand: pobilukast